MNXR103473: RE0828

Reaction: spermidine (MNXM124) + O2 (MNXM735438) + H2O (WATER) = N-(4-aminobutyl)-3-aminopropanal (MNXM162714) + NH4(+) (MNXM729302) + H2O2 (MNXM732620)
Mass and charge balanced.

The same reaction in each source database:
- BiGG RE0828C (RE0828): Hydrogen peroxide + Ammonium + Spermidine monoaldehyde 1 = H2O H2O + O2 O2 + Spermidine
- BiGG RE0828E (RE0828): Hydrogen peroxide + Ammonium + Spermidine monoaldehyde 1 = H2O H2O + O2 O2 + Spermidine
- BiGG RE0828X (RE0828): Hydrogen peroxide + Ammonium + Spermidine monoaldehyde 1 = H2O H2O + O2 O2 + Spermidine
- Rhea 59604: spermidine + O2 + H2O = N-(4-aminobutyl)-3-aminopropanal + H2O2 + NH4(+)
- VMH RE0828C: Water + O2 + Spermidine => Hydrogen peroxide + Ammonium + spermidine monoaldehyde 1
- VMH RE0828E: Water + O2 + Spermidine => Ammonium + Hydrogen peroxide + spermidine monoaldehyde 1
- VMH RE0828X: O2 + Water + Spermidine => Hydrogen peroxide + Ammonium + spermidine monoaldehyde 1
